Other reactions (pathway) (part 7 of 10)

ModelSEED model template for Gram-positive bacteria, version 7. Each reaction is followed by the functional roles that bring it into a model.

NADH + H+ + trans-3-cis-11-vacceoyl-[acyl-carrier protein] <=> NAD + Octadecenoyl-ACP (rxn08398; gapfilling)
NADPH + H+ + trans-3-cis-11-vacceoyl-[acyl-carrier protein] <=> NADP + Octadecenoyl-ACP (rxn08399; gapfilling)
4 H+ + core oligosaccharide lipid A + (enterobacterial common antigen)x4 undecaprenyl-diphosphate <=> Bactoprenyl diphosphate + (enterobacterial common antigen)x4 core oligosaccharide lipid A (rxn08407; gapfilling)
2 Undecaprenyl-diphospho N-acetylglucosamine-N-acetylmannosaminuronate-N-acetamido-4,6-dideoxy-D-galactose <=> Bactoprenyl diphosphate + (enterobacterial common antigen)x2 undecaprenyl-diphosphate (rxn08408; gapfilling)
(enterobacterial common antigen)x2 undecaprenyl-diphosphate + Undecaprenyl-diphospho N-acetylglucosamine-N-acetylmannosaminuronate-N-acetamido-4,6-dideoxy-D-galactose <=> Bactoprenyl diphosphate + (enterobacterial common antigen)x3 undecaprenyl-diphosphate (rxn08409; gapfilling)
(enterobacterial common antigen)x3 undecaprenyl-diphosphate + Undecaprenyl-diphospho N-acetylglucosamine-N-acetylmannosaminuronate-N-acetamido-4,6-dideoxy-D-galactose <=> Bactoprenyl diphosphate + (enterobacterial common antigen)x4 undecaprenyl-diphosphate (rxn08410; gapfilling)
3 H+ + kdo2-lipid iva + Hexadecenoyl-ACP => ACP + KDO(2)-lipid IV(A) with palmitoleoyl (rxn08417; gapfilling)
Myristoyl-ACP + KDO(2)-lipid IV(A) with palmitoleoyl => ACP + cold adapted KDO(2)-lipid (A) (rxn08418; gapfilling)
3 (2,3-Dihydroxybenzoyl)adenylate + 3 L-seryl-AMP <=> 6 AMP + 12 H+ + Enterobactin (rxn08420; gapfilling)
3 H2O + Enterobactin <=> 3 H+ + 3 2,3-dihydroxybenzoylserine (rxn08421; gapfilling)
D-fructose-6-phosphate <=> Glyceraldehyde3-phosphate + Glycerone (rxn08429; gapfilling)
H2O + D-fructose-6-phosphate => Phosphate + D-Fructose (rxn08430; gapfilling)
H2O + Tetradecenoyl-ACP => ACP + tetradecenoate (rxn08435; gapfilling)
H2O + Palmitoyl-ACP => Palmitate + ACP (rxn08436; gapfilling)
H2O + Hexadecenoyl-ACP => ACP + hexadecenoate (rxn08437; gapfilling)
H2O + Decanoyl-CoA => CoA + H+ + Decanoate (rxn08439; gapfilling)
H2O + Lauroyl-CoA => CoA + H+ + ddca (rxn08440; gapfilling)
  requires: Acyl-CoA thioesterase II (EC 3.1.2.-)
H2O + Myristoyl-CoA => CoA + H+ + Myristic acid (rxn08441; gapfilling)
  requires: Acyl-CoA thioesterase II (EC 3.1.2.-)
H2O + Tetradecenoyl-CoA => CoA + 2 H+ + tetradecenoate (rxn08442; gapfilling)
  requires: Acyl-CoA thioesterase II (EC 3.1.2.-)
H2O + Hexadecenoyl-CoA => CoA + 2 H+ + hexadecenoate (rxn08443; gapfilling)
H2O + Octadecenoyl-CoA => CoA + 2 H+ + octadecenoate (rxn08445; gapfilling)
H2O + Hexanoyl-CoA => CoA + H+ + Hexanoate (rxn08446; gapfilling)
H2O + Octanoyl-CoA => CoA + H+ + octanoate (rxn08447; gapfilling)
NADH + FAD + 2 H+ <=> NAD + FADH2 (rxn08458; conditional)
  requires: NAD(P)H-flavin reductase (EC 1.5.1.29) (EC 1.16.1.3)
NAD + hydroxymethylglutathione <=> NADH + H+ + S-Formylglutathione (rxn08460; gapfilling)
GSH + Formaldehyde <=> hydroxymethylglutathione (rxn08463; gapfilling)
FADH2 + 2 Fe+3 <=> FAD + 3 H+ + 2 Fe+2 (rxn08491; gapfilling)
Enterobactin + Fe+3 <=> Fe-enterochlin (rxn08502; spontaneous)
NADPH + H+ + flavodoxin (oxidized) <=> NADP + flavodoxin (reduced) (rxn08519; gapfilling)
NADH + 2 H+ + Riboflavin <=> NAD + Reduced riboflavin (rxn08521; conditional)
  requires: NAD(P)H-flavin reductase (EC 1.5.1.41) (EC 1.16.1.3)
H2O + fructoselysine Phosphate <=> L-Lysine + H+ + D-glucose-6-phosphate (rxn08530; gapfilling)
ATP + fructoselysine => ADP + fructoselysine Phosphate (rxn08532; gapfilling)
  requires: Fructoselysine kinase (EC 2.7.1.-)
H2O + D-Galactose 1-phosphate => Phosphate + Galactose (rxn08571; gapfilling)
  requires: Glucose-1-phosphatase (EC 3.1.3.10)
H2O + O2 + gamma-glutamyl-putrescine => NH3 + H2O2 + gamma-glutamyl-gamma-butyraldehyde (rxn08603; gapfilling)
ATP + L-Glutamate + Putrescine => ADP + Phosphate + H+ + gamma-glutamyl-putrescine (rxn08604; gapfilling)
Glycogen <=> branching glycogen (rxn08605; gapfilling)
Acetyl-CoA + D-Glucose => CoA + 6-Acetyl-D-glucose (rxn08607; gapfilling)
NADPH + H+ + GDP-4-oxo-L-fucose <=> NADP + GDP-L-fucose (rxn08666; gapfilling)
H2O + GppppG <=> 2 GDP (rxn08667; gapfilling)
  requires: Bis(5'-nucleosyl)-tetraphosphatase, symmetrical (EC 3.6.1.41)
2 GSH + glutaredoxin (oxidized) <=> Oxidized glutathione + glutaredoxin (reduced) (rxn08670; gapfilling)
H2O + D-Glucuronate 1-phosphate => Phosphate + H+ + Glucuronate (rxn08684; gapfilling)
2 O2 + H2S => Sulfate + H+ (rxn08688; gapfilling)
Hexadecenoyl-CoA <=> H+ + (2E)-Hexadecenoyl-CoA (rxn08706; gapfilling)
Acetyl-CoA + Hexanoate <=> Acetate + Hexanoyl-CoA (rxn08733; gapfilling)
CoA + 3-Oxostearoyl-CoA <=> Acetyl-CoA + H+ + Palmitoyl-CoA (rxn08767; gapfilling)
3 H+ + core oligosaccharide lipid A + undecaprenyl phosphate-4-amino-4-deoxy-L-arabinose <=> Undecaprenylphosphate + 4-Amino-4-deoxy-L-arabinose modified core oligosaccharide lipid A (rxn08772; gapfilling)
H2O + L-alanine-D-glutamate-meso-2,6-diaminoheptanedioate <=> meso-2,6-Diaminopimelate + L-alanine-D-glutamate (rxn08773; gapfilling)
H2O + L-alanine-L-glutamate <=> L-Glutamate + L-Alanine (rxn08775; gapfilling)
2-Acyl-sn-glycero-3-phosphoethanolamine dodecanoyl + Phosphatidylglycerol didodecanoyl <=> Glycerophosphoethanolamine + acyl phosphatidylglycerol dodecanoyl (rxn08824; gapfilling)
2-Acyl-sn-glycero-3-phosphoethanolamine tetradecanoyl + Phosphatidylglycerol ditetradecanoyl <=> Glycerophosphoethanolamine + acyl phosphatidylglycerol tetradecanoyl (rxn08825; gapfilling)
2-Acyl-sn-glycero-3-phosphoethanolamine tetradec-7-enoyl + Phosphatidylglycerol ditetradec-7-enoyl <=> Glycerophosphoethanolamine + acyl phosphatidylglycerol tetradec-7-enoyl (rxn08826; gapfilling)
2-Acyl-sn-glycero-3-phosphoethanolamine (n-C16:0) + Phosphatidylglycerol dihexadecanoyl <=> Glycerophosphoethanolamine + acyl phosphatidylglycerol hexadecanoyl (rxn08827; gapfilling)
2-Acyl-sn-glycero-3-phosphoethanolamine hexadec-9-enoyl + Phosphatidylglycerol dihexadec-9-enoyl <=> Glycerophosphoethanolamine + acyl phosphatidylglycerol hexadec-9-enoyl (rxn08828; gapfilling)
2-Acyl-sn-glycero-3-phosphoethanolamine (n-C18:0) + Phosphatidylglycerol dioctadecanoyl <=> Glycerophosphoethanolamine + acyl phosphatidylglycerol octadecanoyl (rxn08829; gapfilling)
2-Acyl-sn-glycero-3-phosphoethanolamine octadec-11-enoyl + Phosphatidylglycerol dioctadec-11-enoyl <=> Glycerophosphoethanolamine + acyl phosphatidylglycerol octadec-11-enoyl (rxn08830; gapfilling)
2-Acyl-sn-glycero-3-phosphoglycerol dodecanoyl + Phosphatidylglycerol didodecanoyl <=> Glycerophosphoglycerol + acyl phosphatidylglycerol dodecanoyl (rxn08831; gapfilling)
2-Acyl-sn-glycero-3-phosphoglycerol tetradecanoyl + Phosphatidylglycerol ditetradecanoyl <=> Glycerophosphoglycerol + acyl phosphatidylglycerol tetradecanoyl (rxn08832; gapfilling)
2-Acyl-sn-glycero-3-phosphoglycerol tetradec-7-enoyl + Phosphatidylglycerol ditetradec-7-enoyl <=> Glycerophosphoglycerol + acyl phosphatidylglycerol tetradec-7-enoyl (rxn08833; gapfilling)
2-Acyl-sn-glycero-3-phosphoglycerol hexadecanoyl + Phosphatidylglycerol dihexadecanoyl <=> Glycerophosphoglycerol + acyl phosphatidylglycerol hexadecanoyl (rxn08834; gapfilling)
2-Acyl-sn-glycero-3-phosphoglycerol hexadec-9-enoyl + Phosphatidylglycerol dihexadec-9-enoyl <=> Glycerophosphoglycerol + acyl phosphatidylglycerol hexadec-9-enoyl (rxn08835; gapfilling)
2-Acyl-sn-glycero-3-phosphoglycerol octadecanoyl + Phosphatidylglycerol dioctadecanoyl <=> Glycerophosphoglycerol + acyl phosphatidylglycerol octadecanoyl (rxn08836; gapfilling)
2-Acyl-sn-glycero-3-phosphoglycerol octadec-11-enoyl + Phosphatidylglycerol dioctadec-11-enoyl <=> Glycerophosphoglycerol + acyl phosphatidylglycerol octadec-11-enoyl (rxn08837; gapfilling)
Malonyl-acyl-carrierprotein- => CO2 + Acetyl-ACP (rxn08861; conditional)
H2O + two disacharide linked murein units, pentapeptide crosslinked tetrapeptide (A2pm->D-ala) (middle of chain) <=> D-Alanine + two disacharide linked murein units, tetrapeptide corsslinked tetrapeptide (A2pm->D-ala) (middle of chain) (rxn08890; gapfilling)
  requires: D-alanyl-D-alanine carboxypeptidase (EC 3.4.16.4)
H2O + three disacharide linked murein units (pentapeptide crosslinked tetrapeptide (A2pm->D-ala) tetrapeptide corsslinked tetrapeptide (A2pm->D-ala)) (middle of chain) <=> D-Alanine + three disacharide linked murein units (tetrapeptide crosslinked tetrapeptide (A2pm->D-ala) & tetrapeptide corsslinked tetrapeptide (A2pm->D-ala)) (middle of chain) (rxn08891; gapfilling)
H2O + two linked disacharide pentapeptide and tetrapeptide murein units (uncrosslinked, middle of chain) <=> D-Alanine + two linked disacharide tetrapeptide murein units (uncrosslinked, middle of chain) (rxn08893; gapfilling)
  requires: D-alanyl-D-alanine carboxypeptidase (EC 3.4.16.4)
H2O + two linked disacharide pentapeptide and tripeptide murein units (uncrosslinked, middle of chain) <=> D-Alanine + two linked disacharide tetrapeptide and tripeptide murein units (uncrosslinked, middle of chain) (rxn08894; gapfilling)
H2O + two disacharide linked murein units, tetrapeptide corsslinked tetrapeptide (A2pm->D-ala) (middle of chain) <=> two linked disacharide tetrapeptide murein units (uncrosslinked, middle of chain) (rxn08895; gapfilling)
  requires: D-alanyl-D-alanine carboxypeptidase (EC 3.4.16.4) OR Murein endopeptidase OR Murein-DD-endopeptidase (EC 3.4.99.-)
H2O + two disacharide linked murein units, tripeptide crosslinked tetrapeptide (A2pm->D-ala) (middle of chain) <=> two linked disacharide tetrapeptide and tripeptide murein units (uncrosslinked, middle of chain) (rxn08896; gapfilling)
  requires: Murein endopeptidase OR Murein-DD-endopeptidase (EC 3.4.99.-)
H2O + two disacharide linked murein units, pentapeptide crosslinked tetrapeptide (A2pm->D-ala) (middle of chain) <=> two linked disacharide pentapeptide and tetrapeptide murein units (uncrosslinked, middle of chain) (rxn08897; gapfilling)
  requires: Murein-DD-endopeptidase (EC 3.4.99.-)
H2O + three disacharide linked murein units (tetrapeptide crosslinked tetrapeptide (A2pm->D-ala) & tetrapeptide corsslinked tetrapeptide (A2pm->D-ala)) (middle of chain) <=> three disacharide linked murein units (tetrapeptide crosslinked tetrapeptide (A2pm->D-ala), one uncrosslinked tetrapaptide) (middle of chain) (rxn08898; gapfilling)
  requires: D-alanyl-D-alanine carboxypeptidase (EC 3.4.16.4)
H2O2 + L-Methionine <=> H2O + L-Methionine Sulfoxide (rxn08912; gapfilling)
H2O2 + L-Methionine <=> H2O + L-methionine-R-sulfoxide (rxn08913; gapfilling)
trdrd + L-Methionine Sulfoxide <=> H2O + L-Methionine + trdox (rxn08918; gapfilling)
  requires: Biotin sulfoxide reductase OR Free methionine-(S)-sulfoxide reductase
trdrd + L-methionine-R-sulfoxide <=> H2O + L-Methionine + trdox (rxn08919; gapfilling)
H2O + two disacharide linked murein units, pentapeptide crosslinked tetrapeptide (A2pm->D-ala) (middle of chain) <=> Ala-Ala + two disacharide linked murein units, tripeptide crosslinked tetrapeptide (A2pm->D-ala) (middle of chain) (rxn08926; gapfilling)
H2O + two linked disacharide tetrapeptide murein units (uncrosslinked, middle of chain) <=> D-Alanine + two linked disacharide tetrapeptide and tripeptide murein units (uncrosslinked, middle of chain) (rxn08927; gapfilling)
H2O + two linked disacharide tetrapeptide and tripeptide murein units (uncrosslinked, middle of chain) <=> D-Alanine + two linked disacharide tripeptide murein units (uncrosslinked, middle of chain) (rxn08929; gapfilling)
H2O + two disacharide linked murein units, pentapeptide corsslinked tripeptide (A2pm->A2pm) (middle of chain) <=> Ala-Ala + two disacharide linked murein units, tripeptide crosslinked tripeptide (A2pm->A2pm) (middle of chain) (rxn08930; gapfilling)
H2O + two disacharide linked murein units, tripeptide crosslinked tripeptide (A2pm->A2pm) (middle of chain) <=> two linked disacharide tripeptide murein units (uncrosslinked, middle of chain) (rxn08931; gapfilling)
H2O + two disacharide linked murein units, pentapeptide corsslinked tripeptide (A2pm->A2pm) (middle of chain) <=> two linked disacharide pentapeptide and tripeptide murein units (uncrosslinked, middle of chain) (rxn08932; gapfilling)
two linked disacharide tetrapeptide murein units (uncrosslinked, middle of chain) <=> 2 N-Acetyl-D-glucosamine(anhydrous)N-Acetylmuramyl-tetrapeptide (rxn08937; gapfilling)
  requires: Membrane-bound lytic murein transglycosylase E (EC 3.2.1.-) OR Membrane-bound lytic murein transglycosylase A precursor (EC 3.2.1.-)
two linked disacharide tetrapeptide and tripeptide murein units (uncrosslinked, middle of chain) <=> N-Acetyl-D-glucosamine(anhydrous)N-Acetylmuramyl-tripeptide + N-Acetyl-D-glucosamine(anhydrous)N-Acetylmuramyl-tetrapeptide (rxn08938; gapfilling)
  requires: Membrane-bound lytic murein transglycosylase E (EC 3.2.1.-)
two linked disacharide tripeptide murein units (uncrosslinked, middle of chain) <=> 2 N-Acetyl-D-glucosamine(anhydrous)N-Acetylmuramyl-tripeptide (rxn08939; gapfilling)
  requires: Membrane-bound lytic murein transglycosylase A precursor (EC 3.2.1.-)
three disacharide linked murein units (tetrapeptide crosslinked tetrapeptide (A2pm->D-ala), one uncrosslinked tetrapaptide) (middle of chain) <=> N-Acetyl-D-glucosamine(anhydrous)N-Acetylmuramyl-tetrapeptide + two disacharide linked murein units, tetrapeptide corsslinked tetrapeptide (A2pm->D-ala) (middle of chain) (rxn08940; gapfilling)
  requires: Membrane-bound lytic murein transglycosylase E (EC 3.2.1.-) OR Membrane-bound lytic murein transglycosylase A precursor (EC 3.2.1.-)
H2O + D-mannose-6-phosphate => Phosphate + D-Mannose (rxn08948; gapfilling)
H2O + dIMP => Phosphate + Deoxyinosine (rxn09010; gapfilling)
  requires: Nucleotidase YfbR, HD superfamily
H2O + dITP => Phosphate + H+ + dIDP (rxn09011; gapfilling)
H2O + dATP => PPi + 2 H+ + dAMP (rxn09013; gapfilling)
H2O + GTP => Guanosine + Triphosphate (rxn09016; gapfilling)
4 H+ + core oligosaccharide lipid A + (O16 antigen)x4 undecaprenyl diphosphate <=> Bactoprenyl diphosphate + (O16 antigen)x4 core oligosaccharide lipid A (rxn09021; gapfilling)
2 O16 antigen undecaprenyl diphosphate <=> Bactoprenyl diphosphate + (O16 antigen)x2 undecaprenyl diphosphate (rxn09022; gapfilling)
  requires: O-antigen polymerase
(O16 antigen)x2 undecaprenyl diphosphate + O16 antigen undecaprenyl diphosphate <=> Bactoprenyl diphosphate + (O16 antigen)x3 undecaprenyl diphosphate (rxn09023; gapfilling)
  requires: regulator of length of O-antigen component of lipopolysaccharide chains
(O16 antigen)x3 undecaprenyl diphosphate + O16 antigen undecaprenyl diphosphate <=> Bactoprenyl diphosphate + (O16 antigen)x4 undecaprenyl diphosphate (rxn09024; gapfilling)
  requires: regulator of length of O-antigen component of lipopolysaccharide chains
Acetyl-CoA + rhamanosyl-N-acetylglucosamyl-undecaprenyl diphosphate => CoA + O-acetyl-rhamanosyl-N-acetylglucosamyl-undecaprenyl diphosphate (rxn09025; gapfilling)
UDP-D-galacto-1,4-furanose + glucosyl-O-acetyl-rhamanosyl-N-acetylglucosamyl-undecaprenyl diphosphate <=> UDP + galactofuranosyl-glucosyl-O-acetyl-rhamanosyl-N-acetylglucosamyl-undecaprenyl diphosphate (rxn09027; gapfilling)
UDP-glucose + O-acetyl-rhamanosyl-N-acetylglucosamyl-undecaprenyl diphosphate <=> UDP + glucosyl-O-acetyl-rhamanosyl-N-acetylglucosamyl-undecaprenyl diphosphate (rxn09028; gapfilling)
UDP-glucose + galactofuranosyl-glucosyl-O-acetyl-rhamanosyl-N-acetylglucosamyl-undecaprenyl diphosphate <=> UDP + O16 antigen undecaprenyl diphosphate (rxn09029; gapfilling)
Octadecenoyl-CoA <=> (2E)-Octadecenoyl-CoA (rxn09038; gapfilling)
S-Adenosyl-L-methionine + 2-Octaprenyl-6-methoxy-1,4-benzoquinol <=> S-Adenosyl-homocysteine + H+ + 2-Octaprenyl3-methyl-6-methoxy- 1,4-benzoquinol (rxn09039; gapfilling)
  requires: 2-methoxy-6-polyprenyl-1,4-benzoquinol methylase (EC 2.1.1.201)
0.5 O2 + 2-Octaprenyl3-methyl-6-methoxy- 1,4-benzoquinol => 2-Octaprenyl-3-methyl-5-hydroxy-6-methoxy-1,4-benzoquinol (rxn09040; gapfilling)
3 H2O + 2 ATP + NAD + 2-Octaprenyl3-methyl-6-methoxy- 1,4-benzoquinol => NADH + 2 ADP + 2 Phosphate + 3 H+ + 2-Octaprenyl-3-methyl-5-hydroxy-6-methoxy-1,4-benzoquinol (rxn09041; gapfilling)
H2O + 1,2-didodecanoyl-sn-glycerol 3-phosphate => Phosphate + H+ + 1,2-Diacyl-sn-glycerol didodecanoyl (rxn09062; gapfilling)
H2O + 1,2-ditetradecanoyl-sn-glycerol 3-phosphate => Phosphate + H+ + 1,2-Diacyl-sn-glycerol ditetradecanoyl (rxn09063; gapfilling)
H2O + 1,2-ditetradec-7-enoyl-sn-glycerol 3-phosphate => Phosphate + H+ + 1,2-Diacyl-sn-glycerol ditetradec-7-enoyl (rxn09064; gapfilling)
H2O + 1,2-dihexadecanoyl-sn-glycerol 3-phosphate => Phosphate + H+ + 1,2-Diacyl-sn-glycerol dihexadecanoyl (rxn09065; gapfilling)
H2O + 1,2-dihexadec-9-enoyl-sn-glycerol 3-phosphate => Phosphate + H+ + 1,2-Diacyl-sn-glycerol dihexadec-9-enoyl (rxn09066; gapfilling)
H2O + 1,2-dioctadecanoyl-sn-glycerol 3-phosphate => Phosphate + H+ + 1,2-Diacyl-sn-glycerol dioctadecanoyl (rxn09067; gapfilling)
H2O + 1,2-dioctadec-11-enoyl-sn-glycerol 3-phosphate => Phosphate + H+ + 1,2-Diacyl-sn-glycerol dioctadec-11-enoyl (rxn09068; gapfilling)
3-phosphoadenylylsulfate + glutaredoxin (reduced) <=> Adenosine 3-5-bisphosphate + H+ + Sulfite + glutaredoxin (oxidized) (rxn09069; gapfilling)
  requires: Glutaredoxin 2 OR Glutaredoxin 1 OR Glutaredoxin 3 (Grx3)
NAD + Pyridoxine phosphate <=> NADH + Pyridoxal phosphate + H+ (rxn09071; gapfilling)
NAD + 4-(Phosphonooxy)-threonine + 1-deoxy-D-xylulose5-phosphate => 2 H2O + NADH + Phosphate + CO2 + H+ + Pyridoxine phosphate (rxn09072; gapfilling)
2 H+ + kdo2-lipid a + phosphatidylethanolamine dihexadec-9enoyl <=> 1,2-Diacyl-sn-glycerol dihexadec-9-enoyl + phosphoethanolamine KDO(2)-lipid (A) (rxn09082; gapfilling)
2 H+ + kdo2-lipid a + phosphatidylethanolamine dioctadec-11-enoyl <=> 1,2-Diacyl-sn-glycerol dioctadec-11-enoyl + phosphoethanolamine KDO(2)-lipid (A) (rxn09083; gapfilling)
6 H2O + Phytate => 6 Phosphate + 6 H+ + L-Inositol (rxn09119; gapfilling)
Succinate + Propionyl-CoA <=> Succinyl-CoA + Propionate (rxn09174; gapfilling)
  requires: Propionyl-CoA:succinyl-CoA transferase
1.5 O2 + ProtoporphyrinogenIX => 3 H2O + Protoporphyrin (rxn09179; gapfilling)
2 O2 + Ubiquinol-8 => 2 H+ + 2 O2- + Ubiquinone-8 (rxn09219; gapfilling)
2 O2 + Menaquinol 8 => 2 H+ + 2 O2- + Menaquinone 8 (rxn09220; gapfilling)
ATP + H+ + Ribose 1-phosphate => ADP + Ribose 1,5-bisphosphate (rxn09221; gapfilling)
H2O + ribose-5-phosphate => Phosphate + D-Ribose (rxn09222; gapfilling)
ADP + glutaredoxin (reduced) <=> H2O + dADP + glutaredoxin (oxidized) (rxn09231; gapfilling)
  requires: Glutaredoxin 2 OR Glutaredoxin 1
GDP + glutaredoxin (reduced) <=> H2O + dGDP + glutaredoxin (oxidized) (rxn09232; gapfilling)
  requires: Glutaredoxin 3 (Grx3)
CDP + glutaredoxin (reduced) <=> H2O + dCDP + glutaredoxin (oxidized) (rxn09233; gapfilling)
  requires: Glutaredoxin 2 OR Glutaredoxin 1
UDP + glutaredoxin (reduced) <=> H2O + dUDP + glutaredoxin (oxidized) (rxn09234; gapfilling)
  requires: Glutaredoxin 2 OR Glutaredoxin 1 OR Glutaredoxin 3 (Grx3)
ATP + flavodoxin (reduced) => H2O + dATP + flavodoxin (oxidized) (rxn09235; gapfilling)
GTP + flavodoxin (reduced) => H2O + dGTP + flavodoxin (oxidized) (rxn09236; gapfilling)
CTP + flavodoxin (reduced) => H2O + dCTP + flavodoxin (oxidized) (rxn09237; gapfilling)
UTP + flavodoxin (reduced) => H2O + dUTP + flavodoxin (oxidized) (rxn09238; gapfilling)
ATP + L-Serine + H+ => PPi + L-seryl-AMP (rxn09245; gapfilling)
Tetradecenoyl-CoA <=> H+ + (2E)-Tetradecenoyl-CoA (rxn09288; gapfilling)
H2O + UDP-N-acetyl-D-galactosamine <=> H+ + UMP + N-Acetyl-D-galactosamine 1-phosphate (rxn09340; gapfilling)
H2O + UDP-galactose <=> 2 H+ + UMP + D-Galactose 1-phosphate (rxn09348; gapfilling)
NAD + UDPglucuronate => NADH + CO2 + UDP-4-keto-pyranose (rxn09351; gapfilling)
L-Glutamate + UDP-4-keto-pyranose <=> 2-Oxoglutarate + uridine 5''-diphospho- (rxn09354; gapfilling)
H2O + UDPglucuronate <=> H+ + UMP + D-Glucuronate 1-phosphate (rxn09355; gapfilling)
ATP + UDP-MurNAc + L-alanine-D-glutamate-meso-2,6-diaminoheptanedioate => ADP + Phosphate + H+ + UDP-N-acetylmuramoyl-L-alanyl-D-gamma-glutamyl-meso-2-6-diaminopimelate (rxn09358; gapfilling)
H2O + UDP-N-acetylmuramoyl-L-alanyl-D-gamma-glutamyl-meso-2,6-diaminopimelate-D-alanine <=> D-Alanine + UDP-N-acetylmuramoyl-L-alanyl-D-gamma-glutamyl-meso-2-6-diaminopimelate (rxn09359; gapfilling)
  requires: Muramoyltetrapeptide carboxypeptidase (EC 3.4.17.13)
ATP + UDP-MurNAc + L-alanine-D-glutamate-meso-2,6-diaminoheptanedioate-D-alanine => ADP + Phosphate + H+ + UDP-N-acetylmuramoyl-L-alanyl-D-gamma-glutamyl-meso-2,6-diaminopimelate-D-alanine (rxn09360; gapfilling)
  requires: UDP-N-acetylmuramate:L-alanyl-gamma-D-glutamyl-meso-diaminopimelate ligase (EC 6.3.2.-)
H2O + undecaprenyl phosphate-4-amino-4-formyl-L-arabinose <=> Formate + H+ + undecaprenyl phosphate-4-amino-4-deoxy-L-arabinose (rxn09363; gapfilling)
UDP-glucose + glycogen(n-1) <=> UDP + Glycogen (rxn09398; gapfilling)
6 NADPH + Acetyl-CoA + 8 H+ + 3 Malonyl-CoA => 2 H2O + 6 NADP + 4 CoA + 3 CO2 + octanoate (rxn09420; gapfilling)
6 NADPH + Acetyl-CoA + 9 H+ + 3 Malonyl-CoA => 3 H2O + 6 NADP + 3 CoA + 3 CO2 + Octanoyl-CoA (rxn09421; gapfilling)
6 NADPH + 6 H+ + 3 Malonyl-acyl-carrierprotein- + Acetyl-ACP => 3 H2O + 6 NADP + 3 CO2 + Octanoyl-ACP + 3 ACP (rxn09422; gapfilling)
2 NADPH + 3 H+ + Malonyl-CoA + tetracosanoate => H2O + 2 NADP + CoA + CO2 + hexacosanoate (rxn09423; gapfilling)
6 NADPH + 9 H+ + 3 Malonyl-CoA + ocdca => 3 H2O + 6 NADP + 3 CoA + 3 CO2 + tetracosanoate (rxn09424; gapfilling)
4 NADPH + 2 O2 + 4 H+ + Malonyl-acyl-carrierprotein- + Palmitoyl-ACP => 5 H2O + 4 NADP + CO2 + ACP + Octadecynoyl-ACP (rxn09425; gapfilling)
3 NADPH + O2 + 3 H+ + Malonyl-acyl-carrierprotein- + Palmitoyl-ACP => 3 H2O + 3 NADP + CO2 + ACP + Octadecenoyl-ACP (rxn09426; gapfilling)
2 NADPH + 3 H+ + Malonyl-CoA + Palmitoyl-CoA => H2O + 2 NADP + CoA + CO2 + strcoa (rxn09427; gapfilling)
2 NADPH + 2 H+ + Malonyl-acyl-carrierprotein- + Palmitoyl-ACP => H2O + 2 NADP + CO2 + ACP + Octadecanoyl-ACP (rxn09428; gapfilling)
2 NADPH + 3 H+ + Malonyl-CoA + Palmitate => H2O + 2 NADP + CoA + CO2 + ocdca (rxn09429; gapfilling)
3 NADPH + O2 + 2 H+ + Myristoyl-ACP + Malonyl-acyl-carrierprotein- => 3 H2O + 3 NADP + CO2 + ACP + Hexadecenoyl-ACP (rxn09430; gapfilling)
2 NADPH + 3 H+ + Malonyl-CoA + Myristoyl-CoA => H2O + 2 NADP + CoA + CO2 + Palmitoyl-CoA (rxn09431; gapfilling)
2 NADPH + H+ + Myristoyl-ACP + Malonyl-acyl-carrierprotein- => H2O + 2 NADP + CO2 + ACP + Palmitoyl-ACP (rxn09432; gapfilling)
2 NADPH + 3 H+ + Malonyl-CoA + Myristic acid => H2O + 2 NADP + CoA + CO2 + Palmitate (rxn09433; gapfilling)
3 NADPH + O2 + 2 H+ + Dodecanoyl-ACP + Malonyl-acyl-carrierprotein- => 3 H2O + 3 NADP + CO2 + ACP + Tetradecenoyl-ACP (rxn09434; gapfilling)
2 NADPH + 3 H+ + Malonyl-CoA + Lauroyl-CoA => H2O + 2 NADP + CoA + CO2 + Myristoyl-CoA (rxn09435; gapfilling)
2 NADPH + 2 H+ + Dodecanoyl-ACP + Malonyl-acyl-carrierprotein- => H2O + 2 NADP + CO2 + Myristoyl-ACP + ACP (rxn09436; gapfilling)
2 NADPH + 3 H+ + Malonyl-CoA + ddca => H2O + 2 NADP + CoA + CO2 + Myristic acid (rxn09437; gapfilling)
2 NADPH + 3 H+ + Malonyl-CoA + Decanoyl-CoA => H2O + 2 NADP + CoA + CO2 + Lauroyl-CoA (rxn09438; gapfilling)
2 NADPH + 2 H+ + Decanoyl-ACP + Malonyl-acyl-carrierprotein- => H2O + 2 NADP + CO2 + Dodecanoyl-ACP + ACP (rxn09439; gapfilling)
2 NADPH + 3 H+ + Malonyl-CoA + Decanoate => H2O + 2 NADP + CoA + CO2 + ddca (rxn09440; gapfilling)
2 NADPH + 3 H+ + Malonyl-CoA + Octanoyl-CoA => H2O + 2 NADP + CoA + CO2 + Decanoyl-CoA (rxn09441; gapfilling)
2 NADPH + 2 H+ + Octanoyl-ACP + Malonyl-acyl-carrierprotein- => H2O + 2 NADP + CO2 + Decanoyl-ACP + ACP (rxn09442; gapfilling)
2 NADPH + 3 H+ + Malonyl-CoA + octanoate => H2O + 2 NADP + CoA + CO2 + Decanoate (rxn09443; gapfilling)
ATP + CoA + octanoate => PPi + AMP + H+ + Octanoyl-CoA (rxn09444; gapfilling)
ATP + CoA + hexacosanoate => PPi + AMP + Hexacosanoyl-CoA (rxn09445; gapfilling)
ATP + CoA + tetracosanoate => PPi + AMP + Lignoceroyl-CoA (rxn09446; gapfilling)
ATP + CoA + octadecynoate => PPi + AMP + Octadecynoyl-CoA (rxn09447; gapfilling)
ATP + CoA + tetradecenoate => PPi + AMP + Tetradecenoyl-CoA (rxn09451; gapfilling)
ATP + CoA + ddca => PPi + AMP + H+ + Lauroyl-CoA (rxn09452; gapfilling)
ATP + CoA + Decanoate => PPi + AMP + H+ + Decanoyl-CoA (rxn09453; gapfilling)
H2O + Octadecynoyl-ACP => ACP + octadecynoate (rxn09454; gapfilling)
H2O + Octadecenoyl-ACP => ACP + octadecenoate (rxn09455; gapfilling)
NADPH + O2 + H+ + Octadecenoyl-CoA => 2 H2O + NADP + Octadecynoyl-CoA (rxn09457; gapfilling)
NADPH + O2 + 2 H+ + strcoa => 2 H2O + NADP + Octadecenoyl-CoA (rxn09458; gapfilling)
NADPH + O2 + 2 H+ + Palmitoyl-CoA => 2 H2O + NADP + Hexadecenoyl-CoA (rxn09459; gapfilling)
NADPH + O2 + 2 H+ + Myristoyl-CoA => 2 H2O + NADP + Tetradecenoyl-CoA (rxn09460; gapfilling)
NAD + (S)-3-Hydroxyhexacosyl-CoA <=> NADH + H+ + 3-Oxohexacosyl-CoA (rxn09461; gapfilling)
3 H2O + 3 NAD + 3 O2 + 3 CoA + Octanoyl-CoA => 3 NADH + 4 Acetyl-CoA + 3 H2O2 + 3 H+ (rxn09462; gapfilling)
3 H2O + 3 NAD + 3 O2 + 3 CoA + Lignoceroyl-CoA => 3 NADH + 3 Acetyl-CoA + 3 H2O2 + 4 H+ + strcoa (rxn09463; gapfilling)
8 H2O + 8 NAD + 6 O2 + 8 CoA + Octadecynoyl-CoA => 8 NADH + 9 Acetyl-CoA + 6 H2O2 + 9 H+ (rxn09464; gapfilling)
8 H2O + 8 NAD + NADPH + 7 O2 + 8 CoA + Octadecynoyl-CoA => 8 NADH + NADP + 9 Acetyl-CoA + 7 H2O2 + 8 H+ (rxn09465; gapfilling)
8 H2O + 8 NAD + 2 NADPH + 8 O2 + 8 CoA + Octadecynoyl-CoA => 8 NADH + 2 NADP + 9 Acetyl-CoA + 8 H2O2 + 7 H+ (rxn09466; gapfilling)
8 H2O + 8 NAD + 7 O2 + 8 CoA + Octadecenoyl-CoA => 8 NADH + 9 Acetyl-CoA + 7 H2O2 + 9 H+ (rxn09467; gapfilling)
8 H2O + 8 NAD + NADPH + 8 O2 + 8 CoA + Octadecenoyl-CoA => 8 NADH + NADP + 9 Acetyl-CoA + 8 H2O2 + 8 H+ (rxn09468; gapfilling)
7 H2O + 7 NAD + 6 O2 + 7 CoA + Hexadecenoyl-CoA => 7 NADH + 8 Acetyl-CoA + 6 H2O2 + 8 H+ (rxn09469; gapfilling)
7 H2O + 7 NAD + NADPH + 7 O2 + 7 CoA + Hexadecenoyl-CoA => 7 NADH + NADP + 8 Acetyl-CoA + 7 H2O2 + 7 H+ (rxn09470; gapfilling)
6 H2O + 6 NAD + 5 O2 + 6 CoA + Tetradecenoyl-CoA => 6 NADH + 7 Acetyl-CoA + 5 H2O2 + 7 H+ (rxn09471; gapfilling)
6 H2O + 6 NAD + NADPH + 6 O2 + 6 CoA + Tetradecenoyl-CoA => 6 NADH + NADP + 7 Acetyl-CoA + 6 H2O2 + 6 H+ (rxn09472; gapfilling)
H2O + trans-Hexacos-2-enoyl-CoA <=> (S)-3-Hydroxyhexacosyl-CoA (rxn09473; gapfilling)
O2 + Hexacosanoyl-CoA => H2O2 + trans-Hexacos-2-enoyl-CoA (rxn09474; gapfilling)
O2 + H+ + strcoa => H2O2 + (2E)-Octadecenoyl-CoA (rxn09475; gapfilling)
O2 + Palmitoyl-CoA => H2O2 + (2E)-Hexadecenoyl-CoA (rxn09476; gapfilling)
O2 + Myristoyl-CoA => H2O2 + (2E)-Tetradecenoyl-CoA (rxn09477; gapfilling)
O2 + Lauroyl-CoA => H2O2 + (2E)-Dodecenoyl-CoA (rxn09478; gapfilling)
O2 + Decanoyl-CoA => H2O2 + (2E)-Decenoyl-CoA (rxn09479; gapfilling)
CoA + 3-Oxohexacosyl-CoA <=> Acetyl-CoA + Lignoceroyl-CoA (rxn09480; gapfilling)
UTP + N-Acetyl-D-glucosamine1-phosphate => PPi + UDP-N-acetyl-D-galactosamine (rxn09486; gapfilling)
H2O + NADP + L-Glutamate5-semialdehyde <=> NADPH + L-Glutamate + 2 H+ (rxn09487; gapfilling)
Tetrahydrofolate + S-aminomethyldihydrolipoamide => NH3 + 5-10-Methylenetetrahydrofolate + Dihydrolipoamide (rxn09498; gapfilling)
ATP + D-Glucose => ADP + H+ + beta-D-Glucose 6-phosphate (rxn09502; gapfilling)
GDP-mannose + alpha-D-mannosyl-beta-D-mannosyl-diacylchitobiosyldiphosphodolichol <=> GDP + (alpha-D-mannosyl)2-beta-D-mannosyl-diacetylchitobiosyldiphosphodolichol (rxn09506; gapfilling)
GDP-mannose + (alpha-D-mannosyl)3-beta-D-mannosyl-diacetylchitodiphosphodolichol <=> GDP + (alpha-D-Mannosyl)4-beta-D-mannosyl-diacetylchitobiosyldiphosphodolichol (rxn09508; gapfilling)
GDP-mannose + (alpha-D-mannosyl)2-beta-D-mannosyl-diacetylchitobiosyldiphosphodolichol <=> GDP + (alpha-D-mannosyl)3-beta-D-mannosyl-diacetylchitodiphosphodolichol (rxn09509; gapfilling)
H2O + dGTP => Phosphate + H+ + dGDP (rxn09516; gapfilling)
H2O + dGDP => Phosphate + 2 H+ + dGMP (rxn09517; gapfilling)
L-Alanine + GSH <=> Cys-Gly + 5-L-Glutamyl-L-alanine (rxn09521; gapfilling)
FADH2 + Ubiquinone-6 <=> FAD + H+ + Ubiquinol-6 (rxn09522; gapfilling)
H2O + 3',5'-Cyclic CMP <=> CMP + H+ (rxn09559; gapfilling)
GDP + GTP => Phosphate + H+ + GppppG (rxn09564; gapfilling)
ADP + GTP => Phosphate + H+ + P1-(5'-adenosyl),P4-(5'-guanosyl) tetraphosphate (rxn09565; gapfilling)
NAD + GSH + Formaldehyde <=> NADH + H+ + S-Formylglutathione (rxn09567; gapfilling)
0.5 O2 + 2-Octaprenylphenol (5 repeating units) => 2-Octaprenyl-6-hydroxyphenol (5 repeating units) (rxn09568; gapfilling)
0.5 O2 + 2-Octaprenyl-6-methoxyphenol (5 repeating units) => 2-Octaprenyl-6-methoxy-1,4-benzoquinol (5 repeating units) (rxn09570; gapfilling)
0.5 O2 + 2-Octaprenyl3-methyl-6-methoxy-1,4-benzoquinol (5 repeating units) => 2-Octaprenyl-3-methyl-5-hydroxy-6-methoxy-1,4-benzoquinol (5 repeating units) (rxn09571; gapfilling)
S-Adenosyl-L-methionine + 2-Octaprenyl-6-methoxy-1,4-benzoquinol (5 repeating units) <=> S-Adenosyl-homocysteine + H+ + 2-Octaprenyl3-methyl-6-methoxy-1,4-benzoquinol (5 repeating units) (rxn09572; gapfilling)
S-Adenosyl-L-methionine + 2-Octaprenyl-6-hydroxyphenol (5 repeating units) <=> S-Adenosyl-homocysteine + H+ + 2-Octaprenyl-6-methoxyphenol (5 repeating units) (rxn09573; gapfilling)
S-Adenosyl-L-methionine + 2-Octaprenyl-3-methyl-5-hydroxy-6-methoxy-1,4-benzoquinol (5 repeating units) <=> S-Adenosyl-homocysteine + H+ + Ubiquinol-6 (rxn09575; gapfilling)
ATP + Phytosphingosine => ADP + Phytosphingosine 1-phosphate (rxn09578; gapfilling)
H2O + Phytosphingosine 1-phosphate => Phosphate + H+ + Phytosphingosine (rxn09579; gapfilling)
Phytosphingosine 1-phosphate <=> H+ + Phosphoethanolamine + 2-Hydroxy-hexadecanal (rxn09581; gapfilling)
NADPH + O2 + H+ + Ceramide-2 Phytosphingosine:n-C26:0) => H2O + NADP + Ceramide-3 Phytosphingosine:n-C26:0OH) (rxn09600; gapfilling)
NADPH + O2 + H+ + Ceramide-2 Phytosphingosine:n-C24:0) => H2O + NADP + Ceramide-3 Phytosphingosine:n-C24:0OH) (rxn09601; gapfilling)
Phytosphingosine + Hexacosanoyl-CoA => CoA + 2 H+ + Ceramide-2 Phytosphingosine:n-C26:0) (rxn09602; gapfilling)
Phytosphingosine + Lignoceroyl-CoA => CoA + 2 H+ + Ceramide-2 Phytosphingosine:n-C24:0) (rxn09603; gapfilling)
NADPH + O2 + H+ + Ceramide-1 Sphinganine:n-C26:0) => H2O + NADP + Ceramide-2' Sphinganine:n-C26:0OH) (rxn09604; gapfilling)
NADPH + O2 + H+ + Ceramide-1 Sphinganine:n-C24:0) => H2O + NADP + Ceramide-2' Sphinganine:n-C24:0OH) (rxn09605; gapfilling)
Sphinganine + Hexacosanoyl-CoA => CoA + 2 H+ + Ceramide-1 Sphinganine:n-C26:0) (rxn09606; gapfilling)
Sphinganine + Lignoceroyl-CoA => CoA + 2 H+ + Ceramide-1 Sphinganine:n-C24:0) (rxn09607; gapfilling)
NADPH + O2 + H+ + Ceramide-1 Sphinganine:n-C26:0) => H2O + NADP + Ceramide-2 Phytosphingosine:n-C26:0) (rxn09608; gapfilling)
NADPH + O2 + H+ + Ceramide-1 Sphinganine:n-C24:0) => H2O + NADP + Ceramide-2 Phytosphingosine:n-C24:0) (rxn09609; gapfilling)
GTP + Mevalonic acid => GDP + H+ + 5-phosphomevalonate (rxn09615; gapfilling)
O2 + S-Adenosyl-L-methionine + Zymosterol => 2 H2O + S-Adenosyl-homocysteine + H+ + 5,7,22,24(28)-Ergostatetraenol (rxn09619; gapfilling)
3 NADPH + 3 O2 + 2 H+ + 4,4-dimethylzymosterol => 4 H2O + 3 NADP + intermediate-methylzymosterol-I (rxn09622; gapfilling)
NADPH + H+ + zymosterol intermediate 2 <=> NADP + Zymosterol (rxn09623; gapfilling)
NAD + intermediate-methylzymosterol-I => NADH + CO2 + intermediate-methylzymosterol-II (rxn09626; gapfilling)
NADPH + H+ + 4,4-dimethylcholesta-8,14,24-trienol <=> NADP + 4,4-dimethylzymosterol (rxn09629; gapfilling)
2 H2O + TPP => 2 Phosphate + 2 H+ + Thiamin (rxn09632; gapfilling)
ATP + NADH + L-2-Aminoadipate => NAD + PPi + AMP + 2-Aminoadipate 6-semialdehyde (rxn09637; gapfilling)
ATP + NADPH + L-2-Aminoadipate => NADP + PPi + AMP + 2-Aminoadipate 6-semialdehyde (rxn09638; gapfilling)
H2O + O2 + N1-Acetylspermidine => H2O2 + 3-Aminopropanal + N-Acetylputrescine (rxn09878; gapfilling)
Acetyl-CoA + Spermine => CoA + H+ + N1-Acetylspermine (rxn09880; gapfilling)
O-Acetyl-L-serine + Selenide <=> Acetate + H+ + L-Selenocysteine (rxn09886; gapfilling)
2,3-Dihydroxy-3-methylvalerate <=> H2O + (R)-2-Oxo-3-methylpentanoate (rxn09889; gapfilling)
H2O + NAD + L-Isoleucine <=> NADH + NH3 + H+ + (R)-2-Oxo-3-methylpentanoate (rxn09896; gapfilling)
ATP + 2 L-Threonine => ADP + Phosphate + H+ + Thr-Thr (rxn09898; gapfilling)
ATP + L-Alanine + L-Valine => ADP + Phosphate + H+ + Ala-Val (rxn09899; gapfilling)
ATP + L-Serine + L-Valine => ADP + Phosphate + H+ + Ser-Val (rxn09900; gapfilling)
ATP + Glycine + L-Leucine => ADP + Phosphate + H+ + Gly-Leu (rxn09901; gapfilling)
ATP + L-Serine + L-Leucine => ADP + Phosphate + H+ + Ser-Leu (rxn09902; gapfilling)
ATP + L-Alanine + L-Leucine => ADP + Phosphate + H+ + Ala-Leu (rxn09903; gapfilling)
ATP + L-Leucine + L-Threonine => ADP + Phosphate + H+ + Thr-Leu (rxn09904; gapfilling)
ATP + L-Alanine + L-Isoleucine => ADP + Phosphate + H+ + Ala-Ile (rxn09905; gapfilling)
ATP + L-Serine + L-Isoleucine => ADP + Phosphate + H+ + Ser-Ile (rxn09906; gapfilling)
ATP + Glycine + L-Methionine => ADP + Phosphate + H+ + Gly-Met (rxn09907; gapfilling)
ATP + Glycine + L-Alanine => ADP + Phosphate + H+ + L-alanylglycine (rxn09908; gapfilling)
ATP + L-Alanine + L-Methionine => ADP + Phosphate + H+ + Ala-Met (rxn09909; gapfilling)
ATP + L-Serine + L-Methionine => ADP + Phosphate + H+ + Ser-Met (rxn09910; gapfilling)
ATP + L-Methionine + L-Threonine => ADP + Phosphate + H+ + Thr-Met (rxn09911; gapfilling)
ATP + 2 L-Methionine => ADP + Phosphate + H+ + Met-Met (rxn09912; gapfilling)
ATP + Glycine + L-Phenylalanine => ADP + Phosphate + H+ + Gly-Phe (rxn09913; gapfilling)